MNXR176080: calycosin,NADPH:oxygen oxidoreductase (methylenedioxy-bridge-forming)

Reaction: H(+) + pratensein + O2 + NADPH = NADP(+) + 5-hydroxypseudobaptigenin + 2 H2O
Mass and charge balanced.
Compounds:
- H(+) (MNXM1; mnx:PROTON), H, charge 1, SMILES [H+]
- pratensein (MNXM3703; chebi:61323), C16H11O6, charge -1, SMILES COC1=C(O)C=C(C2=COC3=C(C2=O)C(O)=CC([O-])=C3)C=C1
- O2 (MNXM735438; chebi:15379), O2, charge 0, SMILES O=O
- NADPH (MNXM738702; chebi:57783), C21H26N7O17P3, charge -4, SMILES NC(=O)C1=CN([C@@H]2O[C@H](COP(=O)([O-])OP(=O)([O-])OC[C@H]3O[C@@H](N4C=NC5=C4N=CN=C5N)[C@H](OP(=O)([O-])[O-])[C@@H]3O)[C@@H](O)[C@H]2O)C=CC1
- NADP(+) (MNXM5; chebi:58349), C21H25N7O17P3, charge -3, SMILES NC(=O)C1=CC=C[N+]([C@@H]2O[C@H](COP(=O)([O-])OP(=O)([O-])OC[C@H]3O[C@@H](N4C=NC5=C4N=CN=C5N)[C@H](OP(=O)([O-])[O-])[C@@H]3O)[C@@H](O)[C@H]2O)=C1
- 5-hydroxypseudobaptigenin (MNXM735109; chebi:61339), C16H9O6, charge -1, SMILES O=C1C(C2=CC=C3OCOC3=C2)=COC2=C1C(O)=CC([O-])=C2
- H2O (WATER; mnx:WATER), H2O, charge 0, SMILES [H]O[H]
EC numbers: 1.14.21.8 (Transferred entry: 1.14.19.63)

The same reaction in each source database:
- ModelSEED rxn21929 (calycosin,NADPH:oxygen oxidoreductase (methylenedioxy-bridge-forming); RXN-11547.c; pseudobaptigenin synthase): NADPH + O2 + H+ + Pratensein = 2 H2O + NADP + 5-hydroxy-pseudobaptigenin
